3,6-Dihydropyridine (cpd17210) in ModelSEED biochemistry

formula C5H8N, charge 1; SMILES C1=CC[NH+]=CC1; InChIKey LPHWCAUEPAUFHZ-UHFFFAOYSA-O

KEGG C16933

Consumed in:
- H+ + Niacin + 3,6-Dihydropyridine => CO2 + Anatabine (rxn15639)
- 3,6-Dihydropyridine => 3,6-Dihydronicotinic acid (rxn15921)